Caffeine (fungal): biotransformation pathway (enviPath, EAWAG-BBD)

Caffeine (1,3,7-trimethylxanthine) is found naturally in coffee, tea and cocoa and used as a food and drug additive. When ingested by humans, caffeine stimulates the central nervous system, elevates blood pressure, increases metabolic rate, and acts as a diuretic ([http://www.ncbi.nlm.nih.gov/pubmed/16507475|Higdon and Frei, 2006]). Caffeine consumption may reduce the risk of Parkinson`s disease. However, adverse reactions to caffeine consumption can include anxiety, insomnia, heart palpitations, abdominal pain, and nausea, and high caffeine intake has been linked with increased risk of osteoporosis and complications in pregnancy ([http://www.ncbi.nlm.nih.gov/pubmed/17009088|Dash and Gummadi, 2006]). Caffeine is also mildly addictive. Withdrawal symptoms can include headache, fatigue, depressed mood, difficulty concentrating, irritability, nausea, and muscle pain ([http://www.ncbi.nlm.nih.gov/pubmed/16507475|Higdon and Frei, 2006]). Coffee pulp, a waste product produced during coffee processing, is a major pollutant in water bodies near coffee plants. Even though it is high in nutrients, it cannot be used as animal feed due to the high levels of caffeine and other unwanted compounds ([http://www.ncbi.nlm.nih.gov/pubmed/10959086|Pandey et al., 2000]). Solvents commonly used to produce caffeine-free products are either very expensive to use or toxic ([http://www.ncbi.nlm.nih.gov/pubmed/17009088|Dash and Gummadi, 2006]). However, a number of bacterial and fungal strains capable of degrading caffeine have been identified ([http://www.ncbi.nlm.nih.gov/pubmed/14977550|Mazzafera, 2004]). The pathway described below has been documented for members of the fungal species Penicillium commune and Aspergillus tamarii (Hakil et al. 1998. Enzyme Microb Technol 22: 355-359), other members of these two genera, and the bacterial species Pseudomonas putida CBB5 ([http://www.ncbi.nlm.nih.gov/pubmed/19447909|Yu et al., 2009]). In the major fungal pathway, caffeine degrades via theophylline (1,3-dimethylxanthine) and 3-methylxanthine to xanthine. Bacterial and minor fungal pathway branches funnel through paraxanthine and theobromine. In contrast to other known bacterial pathways, no methyluric acids are reported as degradation products.